EC 2.7.11.25: mitogen-activated protein kinase kinase kinase (BRENDA) (part 5 of 6)

Protein in synthetic construct: studied in [Fritz 2006, Oetjen 2007, Chen 2006, Jonas 2007]
Substrates and products in synthetic construct: ATP + ERK -> ADP + phosphorylated ERK (MEKK3-dependent activation correlates with a requirement for serine at position 526) [Fritz 2006]; ATP + F-kappaB luciferase -> ADP + phosphorylated F-kappaB luciferase (Ser526 and Thr530 are required for MEKK3-dependent activity) [Fritz 2006]; ATP + JNK -> ADP + phosphorylated JNK (MEKK3-dependent activation correlates with a requirement for serine at position 526) [Fritz 2006]; ATP + MKK6 -> ADP + phosphorylated MKK6 (phosphorylation of Ser526 is required for MKK6 phosphorylation in vitro) [Fritz 2006]; ATP + p38 -> ADP + phosphorylated p38 (MEKK3-dependent activation correlates with a requirement for serine at position 526) [Fritz 2006]; ATP + MEK4 -> ADP + phosphorylated MEK4 [Chen 2006]; ATP + SMRT -> ADP + phosphorylated SMRT (SMRT is regulated by MAPKKK cascades that induce its release from its receptor partners, its export from nucleus to cytoplasm, and derepression of target gene expression. SMRTalpha, SMRTtau, and SMRTsp2 splice variants are released from their nuclear receptor partners in response to MAPKKK activation, the SMRTsp18 variant, which resembles N-CoR in its overall molecular architecture, is relatively refractory to this kinase-induced release) [Jonas 2007]; N-CoR is refractory to MAPKKK signaling, alternative splicing of N-CoR has only minimal effects on the resistance of this corepressor to MAPKKK inhibition [Jonas 2007]
Activators (+) in synthetic construct: stimulation of MEKK1 kinase activity by RhoA in vitro [Chen 2006]
Inhibitors (-) in synthetic construct: SB203580 (does not relieve the inhibitory effect of MEKK1 on insulin gene transcription, although it effectively decreases phosphorylation of JNK, SAPK/p38 or ERK, respectively) [Oetjen 2007]; SP600125 (does not relieve the inhibitory effect of MEKK1 on insulin gene transcription, although it effectively decreases phosphorylation of JNK, SAPK/p38 or ERK, respectively) [Oetjen 2007]; U0126 (does not relieve the inhibitory effect of MEKK1 on insulin gene transcription, although it effectively decreases phosphorylation of JNK, SAPK/p38 or ERK, respectively) [Oetjen 2007]; incubation of MEKK1 with phosphoprotein phosphatases 2A dephosphorylates the protein, significantly reducing the basal activity of MEKK1 generated from insect cells [Chen 2006]
Variants in synthetic construct: K391M (catalytically inactive mutant of MEKK3, is not phosphorylated at Ser526, abrogates NF-kappaB luciferase activity) [Fritz 2006]; S511A (can activate the ERK pathway) [Fritz 2006]; S526A (fails to activate the NF-kappaB luciferase reporter gene and is unable to activate the MEK and ERK pathway) [Fritz 2006]; S526D (is capable of activating a NF-kappaB luciferase reporter gene as well as ERK and MEK) [Fritz 2006]; S526E (is capable of activating a NF-kappaB luciferase reporter gene as well as ERK and MEK) [Fritz 2006]; T516A (can activate the ERK pathway) [Fritz 2006]; T520A (can activate the ERK pathway) [Fritz 2006]; T522A (can activate the ERK pathway) [Fritz 2006]; T528A (can activate the ERK pathway) [Fritz 2006]; T530A (fails to activate the NF-kappaB luciferase reporter gene and is unable to activate the MEK and ERK pathway) [Fritz 2006]; T530D (unable to activate MEKK3-dependent signaling pathways) [Fritz 2006]; T530E (unable to activate MEKK3-dependent signaling pathways) [Fritz 2006]
Molecular weight in synthetic construct: 195000 Da (SDS-PAGE) [Chen 2006]
Storage in synthetic construct: -80°C [Chen 2006]
Cloning in synthetic construct: FLAG-MEKK3 excised from pBTM116 and ligated into the EcoRV site of pcDNA3.1, HEK293 EBNA cells transiently transfected with MEKK3, K391M, or point mutants in the pcDNA3.1 HisA plasmid HisA [Fritz 2006]; expression vector for the catalytic domain of MEKK1 expressed in a beta cell line or in primary pancreatic islets from transgenic mice [Oetjen 2007]; MEKK1 cDNA sequence amplified from the pCEP4-HAMEKK1 plasmid and ligated into baculovirus transfer vector pVL1393. Recombinant baculoviruses generated by contransfection with linear wild-type baculoviral DNA into Sf9 cells [Chen 2006]; MEKK1 construct expressed using CV-1 cells [Jonas 2007]
Purification in synthetic construct: by centrifugation and on Ni2+-NTA resin [Chen 2006]
Application in synthetic construct: the association between MEKK3 and 14-3-3 is dependent on Ser526 and prevents dephosphorylation of Ser526 in HEK293 EBNA cells, Ser526 of MEKK3 is an autophosphorylation site within the T-loop that is regulated by PP2A and 14-3-3 proteins [Fritz 2006]; medicine (IL-1beta through MEKK1 inhibits human insulin gene transcription and does so, at least in part, by decreasing MafA transcriptional activity at the RIPE3b control element. Since inappropriate insulin biosynthesis contributes to beta cell dysfunction, inhibition of MEKK1 may decelerate or prevent progression from a prediabetic state to diabetes mellitus) [Oetjen 2007]; cells can customize their transcriptional response to MAPKKK cascade signaling by selective expression of the SMRT or N-CoR locus, by selective utilization of a specific corepressor splice variant, and by selective exploitation of specific tiers of the MAPK cascade [Jonas 2007]
Names used in synthetic construct: MAP3K [Fritz 2006, Chen 2006]; MAPK/ERKkinase kinase 3 [Fritz 2006]; MEKK3 [Fritz 2006]; mitogen-activated protein kinase kinase kinase [Fritz 2006]; MEKK1 [Oetjen 2007, Chen 2006, Jonas 2007]; mitogen-activated protein kinase kinase kinase 1 [Oetjen 2007]; MAP kinase kinase kinase [Chen 2006]; MAP/ERK kinase kinase 1 [Chen 2006]; MAPK kinase kinase [Jonas 2007]; MAPKKK [Jonas 2007]

Protein in Xenopus laevis: studied in [Poitras 2003, Yue 2006]
Natural substrates and products in Xenopus laevis: MLK2 plays a tissue specific role and is required for cement gland development and nephritic tubule formation, MLK2 mediates the response of Jun N-terminal kinase JNK, i.e. stress-activated protein kinase 1 SAPK1, to UV irradiation [Poitras 2003]; ATP + MEK1 -> ADP + phosphorylated MEK1 (Ras-induced activation of the MAPK signaling cascade) [Yue 2006]; ATP + p42 MAPK -> ADP + phosphorylated p42 MAPK (Ras-induced activation of the MAPK signaling cascade) [Yue 2006]; B-Raf and C-Raf, but not Mos, are required for Ras-induced MEK1 and p42 MAPK activation [Yue 2006]
Substrates and products in Xenopus laevis: ATP + histone H1 -> ADP + phosphorylated histone H1 [Yue 2006]; ATP + MEK1 -> ADP + phosphorylated MEK1 (the substrate of B-Raf and C-Raf is a MAPKK, no substrate of Mos, recombinant GST-MEK1 substrate) [Yue 2006]; ATP + p42 MAPK -> ADP + phosphorylated p42 MAPK (the substrate of B-Raf and C-Raf, no substrate of Mos, recombinant His6-p42 MAPK substrate) [Yue 2006]
Cofactors in Xenopus laevis: ATP [Yue 2006]
Metals and ions in Xenopus laevis: Mg2+ [Yue 2006]
Activators (+) in Xenopus laevis: GTPAse Rac1 (interacts with MLK2, the enzyme contains a G-protein binding domain, i.e. a CRIB domain) [Poitras 2003]; UV irradiation increases the enzyme activity, no interaction with Cdc42 and RhoA by MLK2 [Poitras 2003]; Ras (activates C-Raf and B-Raf) [Yue 2006]
Inhibitors (-) in Xenopus laevis: no interaction with Cdc42 and RhoA by MLK2 [Poitras 2003]
Localisation in Xenopus laevis: Golgi apparatus (activation of MEK1 by C-Raf) [Yue 2006]; kinetochore (activation of p42 MAPK) [Yue 2006]
Source tissue in Xenopus laevis: brain [Poitras 2003]; cement gland (MLK2 expression correlates with cell elongation and the onset of an apoptotic phase) [Poitras 2003]; tissue-specific expression of MLK2, no or very low expression in liver, lung, heart, muscle, and kidney [Poitras 2003]; pancreas [Poitras 2003]; pronephros (embryo, MLK2 expression correlates with the differentiation and opening of the nephritic tubules, but not with apoptosis) [Poitras 2003]; spleen [Poitras 2003]; zygote (MLK2 expression from late gastrula stage/early neurula stage on) [Poitras 2003]; egg (no changes in B-Raf activity after fertilization) [Yue 2006]; embryo (no changes in B-Raf activity in the first embryonic cell cycles) [Yue 2006]; oocyte (no changes in B-Raf activity during progesterone-induced maturation) [Yue 2006]; zygote [Yue 2006]
Variants in Xenopus laevis: enzyme inactivation by antisense expression method and expression of dominant negative MLK2 defective in the ATP binding site, which impairs the UV irradiation sensitivity, overview [Poitras 2003]
pH optimum in Xenopus laevis: 7.3 (assay at) [Yue 2006]
Temperature optimum in Xenopus laevis: 30 °C (assay at) [Yue 2006]
Cloning in Xenopus laevis: expression in embryos by microinjection in the two-cell stage, overexpression of MLK2 in COS-7 cells leading to a SEK1/MKK4-dependent hyperactivation of Jun N-terminal kinase [Poitras 2003]; B-RAf, DNA and amino acid sequence determination and analysis, expression of His6-tagged B-Raf in bacteria, expression of His6-tagged and FLAG-tagged C-Raf in insect cells [Yue 2006]
Purification in Xenopus laevis: partial purification of Mos and B-Raf from egg extracts by heparin affinity chromatography and/or ion exchange chromatography, and GST-MEK1 affinity chromatography, recombinant His6-tagged B-Raf by nickel affinity chromatography [Yue 2006]
Names used in Xenopus laevis: Jun N-terminal kinase kinase kinase [Poitras 2003]; MAPKKK [Poitras 2003, Yue 2006]; MLK2 [Poitras 2003]; the enzyme belongs to the MLK family of mitogen activated protein kinase kinase kinases [Poitras 2003]; B-Raf [Yue 2006]; C-Raf [Yue 2006]; MAP kinase kinase kinase [Yue 2006]; Mos [Yue 2006]

Protein in Solanum chacoense: Q6EE08, Q6EE09 [Gray-Mitsumune 2006]; FRK1 (T2B355) [Lafleur 2015]
Function in Solanum chacoense: evolution (enzyme FRK1 belongs to a small group of pMEKKs that do not possess an extended N- or C-terminal regulatory domain) [Lafleur 2015]; malfunction (transgenic plants with lower or barely detectable levels of ScFRK1 mRNAs show production of small fruits with severely reduced seed set, resulting from a concomitant decline in the number of normal embryo sacs produced. Megagametogenesis and microgametogenesis are affected, as megaspores do not progress beyond the functional megaspore (FG1) stage and the microspore collapses around the first pollen mitosis. As for other mutants that affect embryo sac development, pollen tube guidance is severely affected in the ScFRK1 transgenic lines. Gametophyte to sporophyte communication is also affected, as observed from a marked change in the transcriptomic profiles of the sporophytic tissues of the ovule) [Lafleur 2015]; physiological function (the FRK1 mitogen-activated protein kinase kinase kinase (MAPKKK) from Solanum chacoense is involved in embryo sac and pollen development, the enzyme is involved in a signalling cascade that regulates both male and female gamete development) [Lafleur 2015]
Localisation in Solanum chacoense: analysis of cellular localization of the ScFRK1 kinase, overview [Lafleur 2015]; nucleus [Lafleur 2015]
Source tissue in Solanum chacoense: ovule, strong up-regulation of FRK2 after fertilization, FRK2 mRNAs accumulate during early ovule development in the megasporocyte and in the integument of developing ovules [Gray-Mitsumune 2006]; root (basal level of FRK2 mRNA) [Gray-Mitsumune 2006]; stamen (prior to fertilization, strongest FRK2 mRNA accumulation) [Gray-Mitsumune 2006]; style (prior to fertilization, strongest FRK2 mRNA accumulation) [Gray-Mitsumune 2006]; tuber (basal level of FRK2 mRNA) [Gray-Mitsumune 2006]; anther [Lafleur 2015]; embryo [Lafleur 2015]; flower bud [Lafleur 2015]; gametophyte (female) [Lafleur 2015]; leaf [Lafleur 2015]; megaspore (mother cell) [Lafleur 2015]; enzyme FRK1 shows a highly specific expression profile following fertilization. The ScFRK1 gene is expressed early on during female gametophyte development in the integument and megaspore mother cell and, later, in the synergid and egg cells of the embryo sac. Strong ScFRK1 mRNA accumulation is only observed in the ovary and, to a lesser extent, in the style. ScFRK1 is expressed in both the sporophyte and the gametophyte. No ScFRK1 mRNA signal is detected in mature pollen, but a strong signal is observed in crosssections of flower buds in the anthers. Expression patterns, overview [Lafleur 2015]; plant embryo [Lafleur 2015]; plant ovule [Lafleur 2015]; pollen mother cell [Lafleur 2015]; style [Lafleur 2015]; synergid cell [Lafleur 2015]
Variants in Solanum chacoense: FRK2-S2, FRK2-S17, FRK2-S5, FRK2-S7, FRK2-S9, and FRK2-11 mutant sense lines reveal that overexpression of FRK2 produces smaller than normal fruits containing fewer seeds, FRK2-S2 and FRK2-S17 mutant sense lines reveal that overexpression of FRK2 leads to transformation of ovules into carpelloid structures, FRK2-S20 mutant sense line shows complete co-suppression for FRK2, plants containing the antisense construct show reduced ScFRK2 mRNA levels compared with the wild-type [Gray-Mitsumune 2006]; construction of the ScFRK1DELTA1 or ScFRK1DELTA1DELTA2 mutants that are localized in the cytoplasm in contrast to the wild-type. Mutant phenotypes, overview [Lafleur 2015]
Subunits in Solanum chacoense: x * 7000, about, sequence calculation [Lafleur 2015]; a short C-terminal region of 42 amino acids (position 282--323) follows kinase subdomain XI, presence of a cluster of two short basic amino acid sequences predicted to form a bipartite nucleoplasmin-type nuclear localization sequence (NLS) [Lafleur 2015]
Molecular weight in Solanum chacoense: 34300 Da (RNA gel blot analysis) [Gray-Mitsumune 2006]; 36200 Da (Northern blot analysis) [Gray-Mitsumune 2006]; 7000 Da [Lafleur 2015]
Cloning in Solanum chacoense: transgenic plants carrying the sense or antisense construct of FRK2 [Gray-Mitsumune 2006]; gene ScFRK1, DNA and amino acid sequence determination and analysis, phylogenetic analysis. for sense and antisense constructs, the GFP-tagged ScFRK1 cDNA is inserted in a modified pBin19 transformation vector with a Cauliflower mosaic virus (CaMV) 35S double enhancer promoter. Sense and antisense constructs are individually transformed in Agrobacterium tumefaciens LBA4404 by electroporation. Solanum chacoense plants are transformed by the leaf disc method. The ScFRK1-GFP fusion protein is restricted to the nuclei and co-localized with the 4',6-diamidino-2-phenylindole (DAPI) signal. Tissue expression patterns, overview [Lafleur 2015]
Application in Solanum chacoense: role of FRK2 in pre- and post-fertilization events, overexpression of FRK2 leads to the production of fruits with a severely reduced number of seeds, and leads to changes in the expression of the class D floral homeotic gene ScFBP11, suggesting that FRK2 kinase may interact, directly or indirectly, with the FBP7/11 pathway that directs establishment of ovule identity [Gray-Mitsumune 2006]
Names used in Solanum chacoense: fertilization-related kinase 1 [Gray-Mitsumune 2006, Lafleur 2015]; fertilization-related kinase 2 [Gray-Mitsumune 2006]; Frk1 [Gray-Mitsumune 2006, Lafleur 2015]; Frk2 [Gray-Mitsumune 2006]; MAPKKK [Gray-Mitsumune 2006, Lafleur 2015]; mitogen-activated protein kinase kinase kinase [Lafleur 2015]; ScFRK1 [Lafleur 2015]

Protein in Schizosaccharomyces pombe: wis4 (O14299), win1 (O74304), byr2 (P28829), mkh1 (Q10407) [Wood 2002]; wis4 (O14299) [Samejima 1997, Shieh 1997, Shiozaki 1997]; win1 (O74304) [Samejima 1998]; byr2 (P28829) [Styrkarsdottir 1992, Wang 1991]; mkh1 (Q10407) [Sengar 1997]; wis4 (O14299), win1 (O74304) (wis4 (O14299): genes wis4, wak1, and wik1, strain 972; win1 (O74304): gene win1, strain 972) [Zhou 2010]
Natural substrates and products in Schizosaccharomyces pombe: ATP + protein -> ADP + phosphoprotein (required for activation of the MAPK homologue Spc1, and integrity of the Wis1-Spc1 pathway is required for survival in extreme conditions of heat, osmolarity, oxidation or limited nutrition. Phosphorylates Wis1 in vitro and activates it in vivo) [Samejima 1997]; ATP + protein -> ADP + phosphoprotein (phosphorylates and activates Wis1 MAP kinase kinase in response to high osmolarity) [Samejima 1998]; ATP + protein -> ADP + phosphoprotein (ste8 gene product functions in the signal transduction pathway) [Styrkarsdottir 1992]; ATP + protein -> ADP + phosphoprotein (capable of partial suppression of the ras1 mutant phenotype) [Wang 1991]; ATP + protein -> ADP + phosphoprotein (Mkh1 regulates cell morphology, cell wall integrity, salt resistance, cell cycle reentry from stationary-phase arrest, and filamentous growth in response to stress) [Sengar 1997]; ATP + Atf1 -> ADP + phosphorylated Atf1 (MAPK kinase Atf1 activation) [Zhou 2010]; ATP + Sty1 -> ADP + phosphorylated Sty1 (MAPK kinase Sty1 activation) [Zhou 2010]
Substrates and products in Schizosaccharomyces pombe: ATP + Wis1 -> ADP + phosphorylated Wis1 [Samejima 1997, Samejima 1998]
Cofactors in Schizosaccharomyces pombe: ATP [Zhou 2010]
Metals and ions in Schizosaccharomyces pombe: Mg2+ (required) [Zhou 2010]
Function in Schizosaccharomyces pombe: malfunction (in cadmium and low glucose medium, Atf1 activation is observed even in the absence of all four fission yeast MAPK kinase kinases (MAPKKKs), whereas in osmotic stress, Atf1 activation is abolished) [Zhou 2010]; metabolism (the four MAPKKKs in fission yeast are involved in MAPK activation, e.g. Atf1 or Sty1, in osmotic stress. Osmotic stress, e.g. by KCl, likely mediates the MAPK activation via MAPKKKs, whereas a cadmium or low-glucose condition activates the MAPK in a MAPKKK-independent manner. Protein-tyrosine phosphatases Pyp1 and Pyp2 are negative regulators of the Sty1 MAPK cascade) [Zhou 2010]
Variants in Schizosaccharomyces pombe: generation of DELTAwis4/wak1/wik1 single and DELTAwis4/wak1/wik1/DELTAwin1 double knockout mutants [Zhou 2010]
Molecular weight in Schizosaccharomyces pombe: 180000 Da [Samejima 1998]
Names used in Schizosaccharomyces pombe: MAP kinase kinase kinase mkh1 [Wood 2002, Sengar 1997]; MAP kinase kinase kinase win1 [Wood 2002, Samejima 1998]; MAP kinase kinase kinase wis4 [Wood 2002, Samejima 1997, Shieh 1997, Shiozaki 1997]; protein kinase byr2 [Wood 2002, Styrkarsdottir 1992, Wang 1991]; Mkh1 [Sengar 1997]; MAP kinase kinase kinase [Zhou 2010]; MAPKKK [Zhou 2010]; Wak1 [Zhou 2010]; Wik1 [Zhou 2010]; Win1 [Zhou 2010]; Wis4 [Zhou 2010]

Protein in Tegillarca granosa: A0A1X9RHQ4 (blood clam) [Liu 2017]
Natural substrates and products in Tegillarca granosa: ATP + ERK1 -> ADP + phosphorylated ERK1 [Liu 2017]; ATP + ERK2 -> ADP + phosphorylated ERK2 [Liu 2017]; ATP + JNK1 -> ADP + phosphorylated JNK1 [Liu 2017]; ATP + JNK2 -> ADP + phosphorylated JNK2 [Liu 2017]; ATP + MKK3 -> ADP + phosphorylated MKK3 [Liu 2017]; ATP + MKK4 -> ADP + phosphorylated MKK4 [Liu 2017]; ATP + MKK6 -> ADP + phosphorylated MKK6 [Liu 2017]; ATP + MKK7 -> ADP + phosphorylated MKK7 [Liu 2017]; ATP + p38 -> ADP + phosphorylated p38 [Liu 2017]
Activators (+) in Tegillarca granosa: GADD45 protein [Liu 2017]
Function in Tegillarca granosa: physiological function (isoform MEKK4 is involved in innate immune response of blood clam) [Liu 2017]
Expression in Tegillarca granosa: up-regulated (the mRNA expression of isoform MEKK4 is up-regulated significantly in hemocytes after infection with lipopolysaccharide (3.4fold after 24 h), Vibrio parahaemolyticus (3.2fold after 6 h) or Vibrio alginolyticus (2.5fold after 12 h)) [Liu 2017]
Source tissue in Tegillarca granosa: adductor (high expression) [Liu 2017]; foot (lowest expression) [Liu 2017]; gill (highest expression) [Liu 2017]; hemocyte [Liu 2017]; mantle [Liu 2017]; visceral mass [Liu 2017]
Subunits in Tegillarca granosa: x * 41220, calculated from amino acid sequence [Liu 2017]
pI in Tegillarca granosa: 6.3 (calculated from amino acid sequence) [Liu 2017]
Cloning in Tegillarca granosa: expressed in HEK-293T cells [Liu 2017]
Names used in Tegillarca granosa: MAP3K4 [Liu 2017]; MEKKK4 [Liu 2017]; mitogen-activated protein kinase kinase kinase 4 [Liu 2017]; MTK1 [Liu 2017]

Protein in Rattus norvegicus: studied in [Cross 2004, Cuevas 2007]
Natural substrates and products in Rattus norvegicus: MEKK1 and ASK1 might play opposing roles in oxidative stress-induced activation of apoptosis [Cross 2004]
Substrates and products in Rattus norvegicus: ATP + SEK -> ADP + phosphorylated SEK (recombinant GST-tagged inactive KR-mutant SEK, i.e. SAPK/ERK or stress-activated protein kinase/extracellular-signal-regulated kinase, substrate) [Cross 2004]
Cofactors in Rattus norvegicus: ATP [Cross 2004]
Metals and ions in Rattus norvegicus: Mg2+ [Cross 2004]
Activators (+) in Rattus norvegicus: N-ethylmaleimide (ASK1 activation at lower concentrations) [Cross 2004]
Inhibitors (-) in Rattus norvegicus: glutathione (binding to glutathione inhibits MEKK1 in vitro) [Cross 2004]; menadione (i.e. 2-methyl-1,4-naphthoquinone, oxidative stress caused by menadione inhibits MEKK1, which can be reversed by DTT and glutathione, inhibition is thus caused by a reversible Cys1238 oxidation mechanism followed by binding to glutathione, no inhibition of MEKK1 mutant C1238V) [Cross 2004]; N-ethylmaleimide (MEKK1 inhibition through Cys1238 alkylation, Cys1238 is located in the ATP binding domain, no inhibition of MEKK1 mutant C1238V) [Cross 2004]
Source tissue in Rattus norvegicus: thymoma cell (Tpl-2 isolated from Moloney leukemia virus-induced thymoma cells) [Cuevas 2007]
pH optimum in Rattus norvegicus: 7.4 (assay at) [Cross 2004]
Temperature optimum in Rattus norvegicus: 22 °C (assay at room temperature) [Cross 2004]
Cloning in Rattus norvegicus: expression of MEKK1 and ASK1 in CV-1 cells using a vaccinia virus transfection system [Cross 2004]
Purification in Rattus norvegicus: purification of recombinant MEKK1 and ASK1 by chitin affinity chromatography, endogenous MEKK1 by protein A affinity chromatography [Cross 2004]
Names used in Rattus norvegicus: apoptosis signal-regulated kinase 1 [Cross 2004]; ASK1 [Cross 2004]; MAPK/ERK kinase kinase 1 [Cross 2004]; MEKK1 [Cross 2004]; mitogen-activated protein kinase/extracellular-signal-regulated kinase kinase kinase 1 [Cross 2004]; mitogen-activated protein kinase kinase kinase [Cuevas 2007]; MKKK [Cuevas 2007]; TPL-2 [Cuevas 2007]

Protein in Medicago sativa: mekk1 (Q7XTK4) [Machida 2004]
Natural substrates and products in Medicago sativa: ATP + MKK3; comment, then products: a MAPKK, OMTK1 channels oxidative stress signaling through direct interaction with MAPK MMK3 increasing the cell death rate, OMTK1 and MMK3 form a complex in vivo ADP + phosphorylated MKK3 [Machida 2004]; additional information; comment, then products: the OMTK1 kinase domain is involved in activation of signaling pathways in case of oxidative stress to induce cell death playing a MAPK scaffolding role, OMTK1 shows low constitutive activity (not stated) [Machida 2004]
Substrates and products in Medicago sativa: ATP + MKK3 a MAPKK; products: ADP + phosphorylated MKK3 [Machida 2004]; ATP + MKK3 a MAPKK, OMTK1 channels oxidative stress signaling through direct interaction with MAPK MMK3 increasing the cell death rate, OMTK1 and MMK3 form a complex in vivo; products: ADP + phosphorylated MKK3 [Machida 2004]; the OMTK1 kinase domain is involved in activation of signaling pathways in case of oxidative stress to induce cell death playing a MAPK scaffolding role, OMTK1 shows low constitutive activity; products: (not stated) [Machida 2004]
Cofactors in Medicago sativa: ATP [Machida 2004]
Metals and ions in Medicago sativa: Mg2+ [Machida 2004]
Activators (+) in Medicago sativa: H2O2 oxidative stress activates OMTK1 [Machida 2004]; MG115 induces OMTK1 [Machida 2004]; NaCl [Machida 2004]
Localisation in Medicago sativa: protoplast basal activity level of OMTK1 [Machida 2004]
Variants in Medicago sativa: an OMTK1 mutant reduced in MMK3 complex formation shows decreased MMK3 and cell death activation [Machida 2004]
Temperature optimum in Medicago sativa: 22 assay at room temperature [Machida 2004]
Cloning in Medicago sativa: OMTK1, DNA and amino acid sequence determination, expression as GST-fusion protein, transient co-expression of Myc-tagged OMTK1 and HA-tagged MMK3 in Arabidopsis thaliana protoplasts, in vitro trabscription and translation of wild-type and mutant OMTK1 by reticulocyte lysate [Machida 2004]
Names used in Medicago sativa: MAPKKK [Machida 2004]; MEKK1 [Machida 2004]; OMTK1 [Machida 2004]; oxidative stress-activated MAP triple-kinase 1 [Machida 2004]; putative mitogen-activated protein kinase 1 [Machida 2004]
pH Optimum in Medicago sativa: 7.4 assay at [Machida 2004]

Protein in Brachypodium distachyon: studied in [Feng 2016]
Function in Brachypodium distachyon: evolution (identification of 86 MAPKKK proteins encoded by 73 MAPKKK genes in Brachypodium. Phylogenetic analysis of MAPKKK family from Arabidopsis, rice, and Brachypodium classifies them into three subfamilies, of which 28 belong to MEKK, 52 to Raf, and 6 to ZIK subfamily, respectively. Conserved protein motif, exon-intron organization, and splicing intron phase in kinase domains support the evolutionary relationships inferring from the phylogenetic analysis. Gene duplication analysis suggests the chromosomal segment duplication happened before the divergence of the rice and Brachypodium, while all of three tandem duplicated gene pairs happened after their divergence. Coexpression network of MAPK, MAPKK, and MAPKKK in Brachypodium and evolutionary and functional characterization of MAPKKK family in Brachypodium, gene duplication, especially chromosomal segment duplication act vital roles in MAPKKK gene expansion in Brachypodium distachyon, overview) [Feng 2016]; metabolism (predicted MAPK cascades with their three main members MAPKKK, MKK, and MPK with the same subcellular localization, overview) [Feng 2016]; physiological function (the MAPKKK genes are involved in various signaling pathways) [Feng 2016]
Expression in Brachypodium distachyon: expression profiles of MAPKKK genes in Brachypodium upon virus, heat and drought stresses and under diurnal conditions, overview [Feng 2016]
Localisation in Brachypodium distachyon: chloroplast [Feng 2016]; cytoplasm [Feng 2016]; subcellular locations of MAKKK proteins in Brachypodium distachyon [Feng 2016]; nucleus [Feng 2016]
Source tissue in Brachypodium distachyon: anther [Feng 2016]; embryo [Feng 2016]; leaf [Feng 2016]; expression patterns of roots, stems, and leaves, overview. 68 MAPKKK proteins encoded by 63 MAPKKK genes (22 MEKK subfamily members, 38 Raf subfamily members, and 3 ZIK subfamily members) are detected. BdMAPKKK genes expression patterns at different developmental stage tissues, two visualized hierarchy cluster of different developmental stages and organs are constructed [Feng 2016]; pistil [Feng 2016]; root [Feng 2016]; stem [Feng 2016]
Subunits in Brachypodium distachyon: domain and motif analysis of Brachypodium distachyon MAPKKKs, overview [Feng 2016]
pI in Brachypodium distachyon: 4.44-10.41 (pI values of 73 MAPKKK genes, sequence calculation) [Feng 2016]
Cloning in Brachypodium distachyon: identification and genetic structure of 86 MAPKKK proteins encoded by 73 MAPKKK genes in Brachypodium distachyon, chromosomal locations, sequence analysis, and phylogenetic analysis and tree of 73 MAKKK family genes, detailed overview. Expression of splicing transcripts [Feng 2016]
Names used in Brachypodium distachyon: MAPKKK [Feng 2016]; mitogen-activated protein kinase kinase kinase [Feng 2016]

References:
[Wood 2002] Wood, V.; Gwilliam, R.; Rajandream, M.A.; Lyne, M.; Lyne, R.; et al. The genome sequence of Schizosaccharomyces pombe (2002), Nature, 415, 871-880.
[Samejima 1997] Samejima, I.; Mackie, S.; Fantes, P.A. Multiple modes of activation of the stress-responsive MAP kinase pathway in fission yeast (1997), EMBO J., 16, 6162-6170.
[Shieh 1997] Shieh, J.C.; Wilkinson, M.G.; Buck, V.; Morgan, B.A.; Makino, K.; Millar, J.B. The Mcs4 response regulator coordinately controls the stress-activated Wak1-Wis1-Sty1 MAP kinase pathway and fission yeast cell cycle (1997), Genes Dev., 11, 1008-1022.
[Shiozaki 1997] Shiozaki, K.; Shiozaki, M.; Russell, P. Mcs4 mitotic catastrophe suppressor regulates the fission yeast cell cycle through the Wik1-Wis1-Spc1 kinase cascade (1997), Mol. Biol. Cell, 8, 409-419.
[Samejima 1998] Samejima, I.; Mackie, S.; Warbrick, E.; Weisman, R.; Fantes, P.A. The fission yeast mitotic regulator win1+ encodes an MAP kinase kinase kinase that phosphorylates and activates Wis1 MAP kinase kinase in response to high osmolarity (1998), Mol. Biol. Cell, 9, 2325-2335.
[Styrkarsdottir 1992] Styrkarsdottir, U.; Egel, R.; Nielsen, O. Functional conservation between Schizosaccharomyces pombe ste8 and Saccharomyces cerevisiae STE11 protein kinases in yeast signal transduction (1992), Mol. Gen. Genet., 235, 122-130.
[Wang 1991] Wang, Y.; Xu, H.P.; Riggs, M.; Rodgers, L.; Wigler, M. Byr2, a Schizosaccharomyces pombe gene encoding a protein kinase capable of partial suppression of the ras1 mutant phenotype (1991), Mol. Cell. Biol., 11, 3554-3563.
[Sengar 1997] Sengar, A.S.; Markley, N.A.; Marini, N.J.; Young, D. Mkh1, a MEK kinase required for cell wall integrity and proper response to osmotic and temperature stress in Schizosaccharomyces pombe (1997), Mol. Cell. Biol., 17, 3508-3519.
[Cross 2004] Cross, J.V.; Templeton, D.J. Oxidative stress inhibits MEKK1 by site-specific glutathionylation in the ATP-binding domain (2004), Biochem. J., 381, 675-683.
[Poitras 2003] Poitras, L.; Bisson, N.; Islam, N.; Moss, T. A tissue restricted role for the Xenopus Jun N-terminal kinase kinase kinase MLK2 in cement gland and pronephric tubule differentiation (2003), Dev. Biol., 254, 200-214.
[Machida 2004] Machida, N.; Umikawa, M.; Takei, K.; Sakima, N.; Myagmar, B.E.; Taira, K.; Uezato, H.; Ogawa, Y.; Kariya, K. Mitogen-activated protein kinase kinase kinase kinase 4 as a putative effector of Rap2 to activate the c-Jun N-terminal kinase (2004), J. Biol. Chem., 279, 15711-15714.
[Fritz 2006] Fritz, A.; Brayer, K.J.; McCormick, N.; Adams, D.G.; Wadzinski, B.E.; Vaillancourt, R.R. Phosphorylation of serine 526 is required for MEKK3 activity and association with 14-3-3 blocks dephosphorylation (2006), J. Biol. Chem., 281, 6236-6245.
[Yue 2006] Yue, J.; Xiong, W.; Ferrell, J.E. B-Raf and C-Raf are required for Ras-stimulated p42 MAP kinase activation in Xenopus egg extracts (2006), Oncogene, 1, 1-9.
[Oetjen 2007] Oetjen, E.; Blume, R.; Cierny, I.; Schlag, C.; Kutschenko, A.; Kraetzner, R.; Stein, R.; Knepel, W. Inhibition of MafA transcriptional activity and human insulin gene transcription by interleukin-1beta and mitogen-activated protein kinase kinase kinase in pancreatic islet beta cells (2007), Diabetologia, 50, 1678-1687.
[Gray-Mitsumune 2006] Gray-Mitsumune, M.; OBrien, M.; Bertrand, C.; Tebbji, F.; Nantel, A.; Matton, D.P. Loss of ovule identity induced by overexpression of the fertilization-related kinase 2 (ScFRK2), a MAPKKK from Solanum chacoense (2006), J. Exp. Bot., 57, 4171-4187.
[Chen 2006] Chen, Z.; Cobb, M.H. Activation of MEKK1 by Rho GTPases (2006), Methods Enzymol., 406, 468-478.
[Jonas 2007] Jonas, B.A.; Varlakhanova, N.; Hayakawa, F.; Goodson, M.; Privalsky, M.L. Response of SMRT (silencing mediator of retinoic acid and thyroid hormone receptor) and N-CoR (nuclear receptor corepressor) corepressors to mitogen-activated protein kinase kinase kinase cascades is determined by alternative mRNA splicing (2007), Mol. Endocrinol., 21, 1924-1939.
[Cuevas 2007] Cuevas, B.D.; Abell, A.N.; Johnson, G.L. Role of mitogen-activated protein kinase kinase kinases in signal integration (2007), Oncogene, 26, 3159-3171.
[Feng 2016] Feng, K.; Liu, F.; Zou, J.; Xing, G.; Deng, P.; Song, W.; Tong, W.; Nie, X. Genome-wide identification, evolution, and co-expression network analysis of mitogen-activated protein kinase kinase kinases in Brachypodium distachyon (2016), Front. Plant Sci., 7, 1400.
[Zhou 2010] Zhou, X.; Ma, Y.; Sugiura, R.; Kobayashi, D.; Suzuki, M.; Deng, L.; Kuno, T. MAP kinase kinase kinase (MAPKKK)-dependent and -independent activation of Sty1 stress MAPK in fission yeast (2010), J. Biol. Chem., 285, 32818-32823.
[Lafleur 2015] Lafleur, E.; Kapfer, C.; Joly, V.; Liu, Y.; Tebbji, F.; Daigle, C.; Gray-Mitsumune, M.; Cappadocia, M.; Nantel, A.; Matton, D.P. The FRK1 mitogen-activated protein kinase kinase kinase (MAPKKK) from Solanum chacoense is involved in embryo sac and pollen development (2015), J. Exp. Bot., 66, 1833-1843.
[Liu 2017] Liu, G.; Chen, M.; Yu, C.; Wang, W.; Yang, L.; Li, Z.; Wang, W.; Chen, J. Molecular cloning, characterization and functional analysis of a putative mitogen-activated protein kinase kinase kinase 4 (MEKK4) from blood clam Tegillarca granosa (2017), Fish Shellfish Immunol., 66, 372-381 .